APD1 (SGD:S000000355)
Organism: Saccharomyces cerevisiae S288C
Type: Gene Ontology causal activity model

Annotated activities:
- APD1 has no recorded molecular function [no data found: GO_REF:0000015]
- APD1 has no recorded biological process [no data found: GO_REF:0000015]
Other statements:
- APD1 (located in cytoplasm) [high throughput direct assay: PMID 14562095]
- APD1 (located in nucleus) [high throughput direct assay: PMID 14562095]